Pathway: L-asparagine biosynthesis
Organism: Yersinia pseudotuberculosis serotype I (strain IP32953)

Class: Amino-acid biosynthesis

Sub-pathway: L-asparagine from L-aspartate (ammonia route)
Step 1 of 1: Aspartate--ammonia ligase, gene asnA (YPTB0003), UniProt Q66GH8, EC 6.3.1.1
  L-aspartate + NH4(+) + ATP = L-asparagine + AMP + diphosphate + H(+) [RHEA:11372]
  Location: Cytoplasm
  Evidence for the pathway: by sequence model
